Tti2 (MGI:MGI:2384576)
Organism: Mus musculus
Type: Gene Ontology causal activity model

Annotated activities:
- Tti2 has no recorded biological process [GO_REF:0000015]
- Tti2 has no recorded molecular function [GO_REF:0000015]
Other statements:
- Tti2 (part of TTT Hsp90 cochaperone complex) [PMID 24657168]